Topterone (USAN/INN)
KEGG drug D06191

Properties
* Formula: C22H34O2
* Exact mass: 330.2559
* Mol weight: 330.50

Efficacy
* Antiandrogen, Androgen receptor antagonist

Targets
* NR3C4 (AR)

Class
* Antineoplastic
* DG01591  Androgen receptor antagonist
* DG01623  Steroid-type antiandrogen

Classification
* Drug groups > Antineoplastic > DG01591  Androgen receptor antagonist > DG01623  Steroid-type antiandrogen
* Target-based classification of drugs > Nuclear receptors > Estrogen like receptors > 3-Ketosteroid receptor > NR3C4 (AR)

Cross-references
* CAS: 60607-35-4
* PubChem: 47207849
* LigandBox: D06191
* J-GLOBAL: J18.529I
